A KEGG ortholog group

Pathways:
cGMP-PKG signaling pathway (map04022)
Hormone signaling (map04081)
Vascular smooth muscle contraction (map04270)
Thermogenesis (map04714)

Functional classification:
KEGG Orthology (KO) > Brite Hierarchies > Protein families: signaling and cellular processes > Cytokines and neuropeptides
Cytokines and neuropeptides > Neuropeptides > Unclassified

Name of this ortholog: natriuretic peptide B
KEGG ortholog K12335
Symbol: NPPB

Genes in model organisms:
Homo sapiens (human): NPPB
Mus musculus (house mouse): Nppb
Rattus norvegicus (rat): Nppb

References:
Kambayashi Y et al. Isolation and sequence determination of human brain natriuretic peptide in human atrium. FEBS Lett 259:341-5 (1990) PMID:2136732
